Col9a1 (MGI:MGI:88465)
GO-CAM causal activity model. Organism: Mus musculus.

Annotated activities:
- Col9a1 acts causally upstream of or within cartilage development [PMID 18191556]
- Col9a1 acts causally upstream of or within bone morphogenesis [PMID 18191556]
- Col9a1 acts causally upstream of or within skeletal system development [PMID 18191556]
- Col9a1 acts causally upstream of or within chondrocyte proliferation [PMID 18191556]
- Col9a1 acts causally upstream of or within tissue homeostasis (occurs in hyaline cartilage) [PMID 8197187]
- Col9a1 acts causally upstream of or within growth plate cartilage development [PMID 18467703]
- Col9a1 acts causally upstream of or within cartilage development (results in development of knee mesenchyme) [PMID 11680679]
- Col9a1 acts causally upstream of or within tissue homeostasis (occurs in knee mesenchyme) [PMID 8197187]